# Primidone Drug Metabolism Action Pathway (SMP0143233, PW144901)

Organism: Homo sapiens
Category: Drug Action

## Compounds and other labels in the diagram
Primidone